Signed pathway graph from NCI-PID. Organism: Homo sapiens.

- IL2/IL2R alpha/beta/gamma/JAK1/LCK/JAK3/SHC/GAB2/GRB2/SOS1/SHP2/PI3K activates or gives rise to (+) PI-3-4-5-P3; UGCG; ASM; SGMS1; PRKCZ; AKT1
- PRKCZ promotes (+) T cell proliferation (process); actin cytoskeleton organization (process)
- natural killer cell activation activates or gives rise to (+) PAK1; AKT1; UGCG; ASM; SGMS1
- SGMS1 activates or gives rise to (+) sphingomyelin
- ASM inhibits (-) sphingomyelin
- UGCG activates or gives rise to (+) glucosylceramide
- ceramide activates or gives rise to (+) DAG; sphingomyelin; glucosylceramide
- GTP activates or gives rise to (+) GDP; PAK1
- Phosphatidylcholine activates or gives rise to (+) DAG; sphingomyelin
- sphingomyelin promotes (+) cell proliferation (process)
- RAC1/GDP activates or gives rise to (+) GDP; PAK1
- IL2/IL2R beta/gamma/JAK1/LCK/JAK3/PI3K activates transcription of (+) BCL2L1
- BCL2L1 promotes (+) cell survival (process)
- PI-4-5-P2 activates or gives rise to (+) PI-3-4-5-P3
- PI-3-4-5-P3 activates or gives rise to (+) AKT1
- PI3K activates or gives rise to (+) PAK1
- PAK1 activates or gives rise to (+) AKT1
- AKT1 activates or gives rise to (+) FOXO3; FRAP1
- AKT1 activates transcription of (+) MYC
- MYC promotes (+) cell proliferation (process)
- FRAP1 activates or gives rise to (+) CaM/Ca2+/Calcineurin A alpha-beta B1; NF kappa B1 p50/RelA; RPS6KB1
- FRAP1 activates transcription of (+) BCL2
- CaM/Ca2+/Calcineurin A alpha-beta B1 activates or gives rise to (+) NFAT1-c-4
- NFAT1-c-4 activates transcription of (+) BCL2
- BCL2 promotes (+) cell survival (process)
- FOXO3 promotes (+) cell survival (process)
- UDP-D-glucose activates or gives rise to (+) glucosylceramide
- glucosylceramide promotes (+) cell proliferation (process)
- cAMP inhibits (-) RPS6KB1
- RPS6KB1 activates or gives rise to (+) 40S S6 ribosomal protein /40s Ribosomal subunit/eIF3; E2F1
- AKT1/mTOR/p70S6K/Hsp90/TERT is a complex of natural killer cell activation, TERT, HSP90AA1, RPS6KB1, FRAP1, AKT1
- 40S S6 ribosomal protein /40s Ribosomal subunit/eIF3 activates or gives rise to (+) 40S S6 ribosomal protein /40s Ribosomal subunit/eIF3
- positive regulation of NF-kappaB transcription factor activity activates transcription of (+) MYB
- positive regulation of cyclin-dependent protein kinase activity activates or gives rise to (+) E2F1
- E2F1 activates transcription of (+) MYB
- MYB promotes (+) cell survival (process)

Genes (23): AKT1, BCL2, BCL2L1, E2F1, FOXO3, GAB2, GRB2, HSP90AA1, IL2, JAK1, JAK3, LCK, MTOR, MYB, MYC, PAK1, PRKCZ, RAC1, RPS6KB1, SGMS1, SOS1, TERT, UGCG

Pathway: IL2 signaling events mediated by PI3K